Alanine and Aspartate Metabolism in Shigella boydii CDC 3083-94
Subsystem of iSbBS512_1146, a genome-scale metabolic model of Shigella boydii CDC 3083-94. It holds 10 reactions and 13 genes.

1. Alanine racemase (ALAR), EC 5.1.1.1
   L-Alanine <-> D-Alanine  (cytosol)
   Genes: dadX or alr2

2. D-Amino acid dehydrogenase (DAAD), EC 1.4.99.1
   D-Alanine + FAD + H2O -> FADH2 + Ammonium + Pyruvate  (cytosol)
   Genes: dadA

3. L-alanine transaminase (ALATA_L), EC 2.6.1.2
   2-Oxoglutarate + L-Alanine <-> L-Glutamate + Pyruvate  (cytosol)
   Genes: SbBS512_E2666 or SbBS512_E2748

4. Aspartate transaminase (ASPTA), EC 2.6.1.1
   2-Oxoglutarate + L-Aspartate <-> L-Glutamate + Oxaloacetate  (cytosol)
   Genes: aspC

5. L-asparaginase (ASNNpp), EC 3.5.1.38, 3.5.5.4, 3.5.1.1
   L-Asparagine + H2O -> L-Aspartate + Ammonium  (periplasm)
   Genes: ansB

6. Valine-pyruvate aminotransferase (VPAMTr_copy2), EC 2.6.1.66
   3-Methyl-2-oxobutanoate + L-Alanine -> Pyruvate + L-Valine  (cytosol)
   Genes: SbBS512_E3950

7. L-asparaginase (ASNN), EC 3.5.1.38, 3.5.5.4, 3.5.1.1
   L-Asparagine + H2O -> L-Aspartate + Ammonium  (cytosol)
   Genes: ansA or SbBS512_E2520

8. Asparagine synthase (glutamine-hydrolysing) (ASNS1), EC 6.3.5.4
   L-Aspartate + ATP + L-Glutamine + H2O -> AMP + L-Asparagine + L-Glutamate + H+ + Diphosphate  (cytosol)
   Genes: asnB

9. Asparagine synthetase (ASNS2), EC 6.3.1.1, 6.3.5.4
   L-Aspartate + ATP + Ammonium -> AMP + L-Asparagine + H+ + Diphosphate  (cytosol)
   Genes: asnA

10. L-aspartase (ASPT), EC 4.3.1.1
   L-Aspartate -> Fumarate + Ammonium  (cytosol)
   Genes: aspA

Genes: dadX, alr2, SbBS512_E2666, SbBS512_E2748, ansA, SbBS512_E2520, ansB, asnB, asnA, aspA, aspC, dadA, SbBS512_E3950